G protein-coupled receptor 33
KEGG ortholog K08382
Symbol: GPR33

Functional classification
  KEGG Orthology (KO) > Brite Hierarchies > Protein families: signaling and cellular processes > G protein-coupled receptors
  G protein-coupled receptors > Rhodopsin family > Chemokine > Chemokine like

Genes in model organisms
  Homo sapiens (human): GPR33
  Mus musculus (house mouse): Gpr33

References
  Rompler H et al. The rise and fall of the chemoattractant receptor GPR33. J Biol Chem 280:31068-75 (2005) doi:10.1074/jbc.M503586200
